Compound: (+)-Camphene
KEGG compound C06304
Also called: (+)-Comphene

[Properties]
- Formula: C10H16
- Exact mass: 136.1252
- Mol weight: 136.23

[Reactions]
- Geranyl diphosphate <=> (+)-Camphene + Diphosphate (R09971, EC 4.2.3.116)

[Pathways]
- Monoterpenoid biosynthesis (map00902)
- Biosynthesis of terpenoids and steroids (map01062)
- Metabolic pathways (map01100)
- Biosynthesis of secondary metabolites (map01110)

[Classification]
- Lipids > PR  Prenol lipids > PR01 Isoprenoids > PR0102 C10 isoprenoids (monoterpenes) > PR010212 Bicyclic monoterpenoids
- Phytochemical compounds > Terpenoids > Monoterpenoids (C10) > Cyclic monoterpenes
- Secondary metabolites in pathway maps [br08011.html] > Biosynthetic pathways and modules of secondary metabolites

[Cross-references]
- CAS: 5794-03-6
- PubChem: 8540
- ChEBI: 20
- LIPIDMAPS: LMPR0102120011
- KNApSAcK: C00000818
- J-GLOBAL: J39.021F
